Organism: Schizosaccharomyces pombe 972h-

Components:
sfc7 (Transcription factor tau subunit sfc7, UniProt A6X980)
sfc9 (Putative transcription factor tau subunit sfc9, UniProt O13650)
sfc1 (Transcription factor tau subunit sfc1, UniProt O14229)
sfc6 (Transcription factor tau subunit sfc6, UniProt O60174)
sfc4 (Transcription factor tau subunit sfc4, UniProt O74458)
sfc3 (Transcription factor tau subunit sfc3, UniProt Q9UST7)

PDB structures: 4BJJ
Evidence: biological system reconstruction evidence based on inference from background scientific knowledge used in manual assertion (ECO:0005547)
References: PMID 10906331, PMID 23921640

Complex: General transcription factor TFIIIC complex
Complex Portal accession: CPX-8903
Also called: TFIIIC complex

Transcription factor required for Pol III transcription complex assembly. Mediates tRNA and 5S RNA gene activation by binding to intragenic promoter elements. Assembles the initiation complex TFIIIB-TFIIIC-tDNA upstream of the transcription start site, which is sufficient for RNA polymerase III recruitment and function.

Properties: The six subunits are divided into two DNA-binding subcomplexes (tauA and tauB) which each bind to its respective, highly conserved promoter sequence, the A box and B box.

Gene Ontology: transcription factor TFIIIC complex (GO:0000127); RNA polymerase III general transcription initiation factor activity (GO:0000995); RNA polymerase III transcription regulatory region sequence-specific DNA binding (GO:0001016); nucleus (GO:0005634)